Complex: CDH5-PARD3-PARD6A complex
Species: Homo sapiens
Database: CORUM
Description: PAR-3 and PAR-6 are recruited independently to cell-cell contacts and the localization of PAR-6 at cell junctions requires fully matured cell-cell contacts.
Synonyms: PARD6A-PAR-3-VE-cadherin complex, endothelial; PAR-6-PAR-3-VE-cadherin complex, endothelial
Functions: cell-cell junction assembly; anisotropic cell growth
Cell line: HEK293 cells
Purification: coimmunoprecipitation
Reference: PMID 17057644

Subunits (3):
- CDH5 (cadherin 5): Cadherin-5
- PARD3 (par-3 family cell polarity regulator): Partitioning defective 3 homolog
- PARD6A (par-6 family cell polarity regulator alpha): Partitioning defective 6 homolog alpha
